1-26:0-2-18:2-phosphatidylserine (cpd25250) in ModelSEED biochemistry

formula C50H93NO10P, charge -1, mass 899.0; SMILES CCCCC/C=C\C/C=C\CCCCCCCC(=O)O[C@H](COC(=O)CCCCCCCCCCCCCCCCCCCCCCCCC)COP(=O)([O-])OC[C@H]([NH3+])C(=O)[O-]; InChIKey AVAZXVGXHIJYLL-UELXFMLQSA-M

Synonyms: 1-hexacosanoyl-2-(9Z,12Z-octadecadienoyl)-sn-glycero-3-phosphoserine; 26:0-18:2-PS; phosphatidyl-L-serine (1-26:0-2-18:2)

MetaCyc CPD-8412

Formed in:
- H2O [inside] + ATP [inside] + 1-26:0-2-18:2-phosphatidylserine [inside] => ADP [inside] + Phosphate [inside] + H+ [inside] + 1-26:0-2-18:2-phosphatidylserine [outside] (rxn18340, EC 3.6.3.1)